Citrate cycle, second carbon oxidation 1
KEGG network element N01609, Homo sapiens
Type: Reference

Definition
2OG+Lipoyl-E2 -- OGDH >> DLST -> SucCoA+Dihydrolipoyl-E2

Steps
1) 2OG+Lipoyl-E2 (2-Oxoglutarate+Enzyme N6-(lipoyl)lysine) is converted or moved to SucCoA+Dihydrolipoyl-E2 (Succinyl-CoA+Enzyme N6-(dihydrolipoyl)lysine) by OGDH (OGDH, OGDHL), then DLST.

Metabolites
* 2-Oxoglutarate (C00026)
* [E2 protein] N6-(lipoyl)lysine (C15972)
* Succinyl-CoA (C00091)
* [E2 protein] N6-(dihydrolipoyl)lysine (C15973)

Genes
* OGDH; oxoglutarate dehydrogenase (GeneID 4967)
* OGDHL; oxoglutarate dehydrogenase L (GeneID 55753)
* DLST; dihydrolipoamide S-succinyltransferase (GeneID 1743)

Network maps
* Citrate cycle and pyruvate metabolism (nt06031)
* Lipoic acid metabolism (nt06032)

Pathways
* Citrate cycle (TCA cycle) (hsa00020)
